# STK38L
Type: protein
Organism: Homo sapiens
Identifier: Q9Y2H1
Protein name: Serine/threonine-protein kinase 38-like

Curated causal relations that act on it:
- STK24 (Serine/threonine-protein kinase 24) up-regulates STK38L by phosphorylation at Thr442 (DWVFLNYtYKRFEGL).
  Evidence (PMID 16314523; Homo sapiens, HEK-293 cell): Ndr1/ndr2 protein kinase is activated by phosphorylation on the activation loop phosphorylation site ser281/ser282 and the hydrophobic motif phosphorylation site thr444/thr442. Autophosphorylation of ndr is responsible for phosphorylation on ser281/ser282, whereas thr444/thr442 is targeted by an upstream kinase. Here we show that mst3, a mammalian ste20-like protein kinase, is able to phosphorylate ndr protein kinase at thr444/thr442. In vitro, mst3 selectively phosphorylated thr442 of ndr2, resulting in a 10-fold stimulation of ndr activity.
- STK38L (Serine/threonine-protein kinase 38-like) up-regulates STK38L by phosphorylation at Ser282 (NRRQLAYsTVGTPDY).
  Evidence (PMID 16314523; Homo sapiens, HEK-293 cell): Ndr1/ndr2 protein kinase is activated by phosphorylation on the activation loop phosphorylation site ser281/ser282 and the hydrophobic motif phosphorylation site thr444/thr442. Autophosphorylation of ndr is responsible for phosphorylation on ser281/ser282, whereas thr444/thr442 is targeted by an upstream kinase. Here we show that mst3, a mammalian ste20-like protein kinase, is able to phosphorylate ndr protein kinase at thr444/thr442. In vitro, mst3 selectively phosphorylated thr442 of ndr2, resulting in a 10-fold stimulation of ndr activity.
- TRIM27 (Zinc finger protein RFP) up-regulates the activity of STK38L by ubiquitination at Lys119 (TGHIYAMkILRKSDM), Lys73 (RRSQHARkETEFLRL).
  Evidence (PMID 35670107; Mus musculus; K11 corresponds to the 11th Lysine, which is in position 119 in the full length sequence): TRIM27 catalyzes non-degradative K6- and K11-linked ubiquitination of the serine/threonine kinase 38-like (STK38L) kinase. In turn, STK38L ubiquitination promotes its activation and phosphorylation of ULK1 at Ser495, rendering ULK1 in a permissive state for TRIM27-mediated hyper-ubiquitination of ULK1